Organism: Mus musculus (Mouse)

Member: Phosphatidylinositol 4,5-bisphosphate 3-kinase catalytic subunit alpha isoform, gene Pik3ca, UniProt P42337, EC 2.7.1.137, 2.7.1.153, 2.7.11.1
  a 1,2-diacyl-sn-glycero-3-phospho-(1D-myo-inositol-4,5-bisphosphate) + ATP => a 1,2-diacyl-sn-glycero-3-phospho-(1D-myo-inositol-3,4,5-trisphosphate) + ADP + H(+) [RHEA:21292]
  a 1,2-diacyl-sn-glycero-3-phospho-(1D-myo-inositol) + ATP => a 1,2-diacyl-sn-glycero-3-phospho-(1D-myo-inositol-3-phosphate) + ADP + H(+) [RHEA:12709]
  L-seryl-[protein] + ATP => O-phospho-L-seryl-[protein] + ADP + H(+) [RHEA:17989]
  1,2-dioctanoyl-sn-glycero-3-phospho-(1D-myo-inositol-4,5-bisphosphate) + ATP => 1,2-dioctanoyl-sn-glycero-3-phospho-(1D-myo-inositol-3,4,5-trisphosphate) + ADP + H(+) [RHEA:55632]
  1-octadecanoyl-2-(5Z,8Z,11Z,14Z)-eicosatetraenoyl-sn-glycero-3-phospho-1D-myo-inositol 4,5-bisphosphate + ATP => 1-octadecanoyl-2-(5Z,8Z,11Z,14Z-eicosatetraenoyl)-sn-glycero-3-phospho-(1D-myo-inositol 3,4,5-triphosphate) + ADP + H(+) [RHEA:43396]
  Function: Phosphoinositide-3-kinase (PI3K) phosphorylates phosphatidylinositol (PI) and its phosphorylated derivatives at position 3 of the inositol ring to produce 3-phosphoinositides. Uses ATP and PtdIns(4,5)P2 (phosphatidylinositol 4,5-bisphosphate) to generate phosphatidylinositol 3,4,5-trisphosphate (PIP3). PIP3 plays a key role by recruiting PH domain-containing proteins to the membrane, including AKT1 and PDPK1, activating signaling cascades involved in cell growth, survival, proliferation, motility and morphology. Participates in cellular signaling in response to various growth factors. Involved in the activation of AKT1 upon stimulation by receptor tyrosine kinases ligands such as EGF, insulin, IGF1, VEGFA and PDGF. Involved in signaling via insulin-receptor substrate (IRS) proteins. Essential in endothelial cell migration during vascular development through VEGFA signaling, possibly by regulating RhoA activity. Required for lymphatic vasculature development, possibly by binding to RAS and by activation by EGF and FGF2, but not by PDGF. Regulates invadopodia formation through the PDPK1-AKT1 pathway. Participates in cardiomyogenesis in embryonic stem cells through a AKT1 pathway. Participates in vasculogenesis in embryonic stem cells through PDK1 and protein kinase C pathway. Also has serine-protein kinase activity: phosphorylates PIK3R1 (p85alpha regulatory subunit), EIF4EBP1 and HRAS. Plays a role in the positive regulation of phagocytosis and pinocytosis (PubMed:19604150).
  Evidence for the pathway: by similarity
Member: Phosphatidylinositol 4,5-bisphosphate 3-kinase catalytic subunit beta isoform, gene Pik3cb, UniProt Q8BTI9, EC 2.7.1.153, 2.7.11.1
  a 1,2-diacyl-sn-glycero-3-phospho-(1D-myo-inositol-4,5-bisphosphate) + ATP => a 1,2-diacyl-sn-glycero-3-phospho-(1D-myo-inositol-3,4,5-trisphosphate) + ADP + H(+) [RHEA:21292]
  1-octadecanoyl-2-(5Z,8Z,11Z,14Z)-eicosatetraenoyl-sn-glycero-3-phospho-1D-myo-inositol 4,5-bisphosphate + ATP => 1-octadecanoyl-2-(5Z,8Z,11Z,14Z-eicosatetraenoyl)-sn-glycero-3-phospho-(1D-myo-inositol 3,4,5-triphosphate) + ADP + H(+) [RHEA:43396]
  L-seryl-[protein] + ATP => O-phospho-L-seryl-[protein] + ADP + H(+) [RHEA:17989]
  Location: Cytoplasm. Nucleus
  Evidence for the pathway: by similarity
Member: Phosphatidylinositol 4,5-bisphosphate 3-kinase catalytic subunit delta isoform, gene Pik3cd, UniProt O35904, EC 2.7.1.137, 2.7.1.153
  a 1,2-diacyl-sn-glycero-3-phospho-(1D-myo-inositol-4,5-bisphosphate) + ATP => a 1,2-diacyl-sn-glycero-3-phospho-(1D-myo-inositol-3,4,5-trisphosphate) + ADP + H(+) [RHEA:21292]
  a 1,2-diacyl-sn-glycero-3-phospho-(1D-myo-inositol) + ATP => a 1,2-diacyl-sn-glycero-3-phospho-(1D-myo-inositol-3-phosphate) + ADP + H(+) [RHEA:12709]
  1-octadecanoyl-2-(5Z,8Z,11Z,14Z)-eicosatetraenoyl-sn-glycero-3-phospho-1D-myo-inositol 4,5-bisphosphate + ATP => 1-octadecanoyl-2-(5Z,8Z,11Z,14Z-eicosatetraenoyl)-sn-glycero-3-phospho-(1D-myo-inositol 3,4,5-triphosphate) + ADP + H(+) [RHEA:43396]
  Regulation: Activated by growth factors and cytokine receptors through a tyrosine-kinase-dependent mechanism. Activated by RAS. IC87114 inhibits lipid kinase activity and is selective in cells at doses up to 5-10 uM. Among other effects, IC87114 reduces allergic responses, prevents the recruitment of antigen-specific T cells into target tissue, and affects natural killer cell chemotaxis.
  Location: Cytoplasm
  Function: Phosphoinositide-3-kinase (PI3K) phosphorylates phosphatidylinositol (PI) and its phosphorylated derivatives at position 3 of the inositol ring to produce 3-phosphoinositides. Uses ATP and PtdIns(4,5)P2 (phosphatidylinositol 4,5-bisphosphate) to generate phosphatidylinositol 3,4,5-trisphosphate (PIP3) (PubMed:9235916). PIP3 plays a key role by recruiting PH domain-containing proteins to the membrane, including AKT1 and PDPK1, activating signaling cascades involved in cell growth, survival, proliferation, motility and morphology. Mediates immune responses. Plays a role in B-cell development, proliferation, migration, and function. Required for B-cell receptor (BCR) signaling. Mediates B-cell proliferation response to anti-IgM, anti-CD40 and IL4 stimulation. Promotes cytokine production in response to TLR4 and TLR9. Required for antibody class switch mediated by TLR9. Involved in the antigen presentation function of B-cells. Involved in B-cell chemotaxis in response to CXCL13 and sphingosine 1-phosphate (S1P). Required for proliferation, signaling and cytokine production of naive, effector and memory T-cells. Required for T-cell receptor (TCR) signaling. Mediates TCR signaling events at the immune synapse. Activation by TCR leads to antigen-dependent memory T-cell migration and retention to antigenic tissues. Together with PIK3CG participates in T-cell development. Contributes to T-helper cell expansion and differentiation. Required for T-cell migration mediated by homing receptors SELL/CD62L, CCR7 and S1PR1 and antigen dependent recruitment of T-cells. Together with PIK3CG is involved in natural killer (NK) cell development and migration towards the sites of inflammation. Participates in NK cell receptor activation. Plays a role in NK cell maturation and cytokine production. Together with PIK3CG is involved in neutrophil chemotaxis and extravasation. Together with PIK3CG participates in neutrophil respiratory burst. Plays important roles in mast-cell development and mast cell mediated allergic response. Involved in stem cell factor (SCF)-mediated proliferation, adhesion and migration. Required for allergen-IgE-induced degranulation and cytokine release. The lipid kinase activity is required for its biological function.
  Evidence for the pathway: curator inference (PMID:9235916)
Member: Phosphatidylinositol 4,5-bisphosphate 3-kinase catalytic subunit gamma isoform, gene Pik3cg, UniProt Q9JHG7, EC 2.7.1.137, 2.7.1.153, 2.7.1.154, 2.7.11.1
  a 1,2-diacyl-sn-glycero-3-phospho-(1D-myo-inositol) + ATP => a 1,2-diacyl-sn-glycero-3-phospho-(1D-myo-inositol-3-phosphate) + ADP + H(+) [RHEA:12709] PMID:11054537
  a 1,2-diacyl-sn-glycero-3-phospho-(1D-myo-inositol-4,5-bisphosphate) + ATP => a 1,2-diacyl-sn-glycero-3-phospho-(1D-myo-inositol-3,4,5-trisphosphate) + ADP + H(+) [RHEA:21292]
  a 1,2-diacyl-sn-glycero-3-phospho-(1D-myo-inositol 4-phosphate) + ATP => a 1,2-diacyl-sn-glycero-3-phospho-(1D-myo-inositol-3,4-bisphosphate) + ADP + H(+) [RHEA:18373]
  L-seryl-[protein] + ATP => O-phospho-L-seryl-[protein] + ADP + H(+) [RHEA:17989]
  Regulation: Activated by both the alpha and the beta-gamma G proteins following stimulation of G protein-coupled receptors (GPCRs). Activation by GPCRs is assisted by the regulatory subunit PIK3R5 leading to the translocation from the cytosol to the plasma membrane and to kinase activation; the respective activation involving PIK3R6 requires HRAS for membrane recruitment. Wortmannin sensitive in nM range. Inhibited by AS252424.
  Location: Cytoplasm. Cell membrane

Pathway: phosphatidylinositol phosphate biosynthesis (phospholipid metabolism) in Mus musculus (Mouse).
